Ephedrine
Mus musculus, Comparative Toxicogenomics Database, MeSH D004809

Interactions in context:
- [Caffeine co-treated with Ephedrine] affects the reaction [Sodium Glutamate results in decreased expression of CFD mRNA] (PMID 2307116)
- [Caffeine co-treated with Ephedrine] affects the reaction [Sodium Glutamate results in decreased expression of CFD protein] (PMID 2307116)

Effects on cell and tissue processes:
- [Caffeine co-treated with Ephedrine] results in increased glycerol transmembrane transport, in NIH 3T3 Cells, Adipocytes, Cell Line (PMID 2307116)
- [[Caffeine co-treated with Ephedrine] results in increased glycerol transmembrane transport] which results in increased secretion of Glycerol, in NIH 3T3 Cells, Adipocytes, Cell Line (PMID 2307116)
